N-(4-methoxyphenyl)-4-menthone-3-carboxamide
Mus musculus, Comparative Toxicogenomics Database, MeSH C533807

Interactions in context:
- TRPM8 gene mutant form results in decreased susceptibility to N-(4-methoxyphenyl)-4-menthone-3-carboxamide (PMID 29054683)

Effects on cell and tissue processes:
- N-(4-methoxyphenyl)-4-menthone-3-carboxamide results in increased positive regulation of cytosolic calcium ion concentration, in Ganglia, Spinal, Sensory Receptor Cells, Cells, Cultured (PMID 29054683)
- TRPM8 gene mutant form inhibits the reaction [N-(4-methoxyphenyl)-4-menthone-3-carboxamide results in increased positive regulation of cytosolic calcium ion concentration], in Ganglia, Spinal, Sensory Receptor Cells, Cells, Cultured (PMID 29054683)
